Caption: A mechanism-based model of intestinal disease. This model proposes a self-amplifying pathway where a small amount of luminal, eg, bacterial-derived, molecules cross the epithelium to activate lamina propria immune cells. This results in secretion of proinflammatory cytokines, eg, TNF, that signal to intestinal epithelial. This TNF receptor 2 (TNFR2)-mediated signal increases both MLCK transcription and enzymatic activity, resulting in occludin endocytosis and epithelial barrier dysfunction. The barrier loss results in greater access leakage of luminal material, greater immune activation, and even greater barrier defects. In the absence of appropriate regulatory cues, this triggers a self-amplifying cascade. Although described here as being initiated by luminal molecules activating immune cells, it should be apparent that the primary event could as easily be inappropriate immune activation or epithelial barrier dysfunction.
Paper: Molecular Basis of Epithelial Barrier Regulation . Jerrold R. Turner. Am J Pathol. 2006 Dec;169(6):1901-1909. PMC1762492, F4
Pathway figure: A mechanism-based model of intestinal disease
